Ptch2 (MGI:MGI:1095405)
Organism: Mus musculus
Type: Gene Ontology causal activity model

Annotated activities:
- Ptch2 acts causally upstream of or within positive regulation of epidermal cell differentiation [genetic interaction: PMID 24492243]
- Ptch2 acts causally upstream of or within skin development [mutant phenotype: PMID 16914743]
- Ptch2 acts causally upstream of or within cell fate determination [genetic interaction: PMID 24492243]
- Ptch2 acts causally upstream of or within hair cycle [mutant phenotype: PMID 16914743]
- Ptch2 acts causally upstream of or within epidermis development [mutant phenotype: PMID 16914743]
- Ptch2 acts causally upstream of or within epidermal cell fate specification [genetic interaction: PMID 24492243]